Regulon: LgoR regulon
Species: Bacteroides dorei DSM 17855
Database: RegPrecise 3
Biological process: L-galactose utilization
Effector: L-galactose
Regulator family: LacI
Regulator locus tag: BACDOR_04896
Regulog: LgoR - Bacteroidaceae
Regulator type: Transcription factor
Regulation mode: repressor
Size: 6 genes in 2 operons
Method: comparative genomics reconstruction; positions are relative to the first gene's start codon

Regulated operons:
Operon lgoD-lgoL-lgoP-lgaD
  Site: TACGCAAAGGTTTACGTA at -102 (score 6.3)
  lgoD (BACDOR_00330): L-galactose dehydrogenase (EC 1.1.1.316), NAD-dependent
  lgoL (BACDOR_00329): L-galactono-1,5-lactone lactonase
  lgoP (BACDOR_00328): Predicted L-galactose permease, FucP family
  lgaD (BACDOR_00327): L-galactonate dehydrogenase
Operon GH43-GH28
  Site: TACGCAAAGGTTTGCGTG at -113 (score 5.6)
  GH43 (BACDOR_00441): Glycosyl hydrolase family 43
  GH28 (BACDOR_00442): Endopygalactorunase, Glycosyl hydrolase family 28
